2-(4-(2-carboxyethyl)phenethylamino)-5'-N-ethylcarboxamidoadenosine
Rattus norvegicus, Comparative Toxicogenomics Database, MeSH C061282

2-(4-(2-carboxyethyl)phenethylamino)-5'-N-ethylcarboxamidoadenosine results in increased expression of mRNA:
- Ntrk2 (PMID 35917217)

2-(4-(2-carboxyethyl)phenethylamino)-5'-N-ethylcarboxamidoadenosine results in increased expression of protein:
- Ren (PMID 9300315)

2-(4-(2-carboxyethyl)phenethylamino)-5'-N-ethylcarboxamidoadenosine results in decreased expression of mRNA:
- Vegfa (PMID 12590138)

Interactions in context:
- 2-(4-(2-carboxyethyl)phenethylamino)-5'-N-ethylcarboxamidoadenosine binds to and results in increased activity of ADORA2A protein (PMID 15452191, 19749167, 19966059)
- 2-(4-(2-carboxyethyl)phenethylamino)-5'-N-ethylcarboxamidoadenosine inhibits the reaction [Phenylephrine results in increased expression of ADORA2A mRNA] (PMID 19966059)
- 2-(4-(2-carboxyethyl)phenethylamino)-5'-N-ethylcarboxamidoadenosine inhibits the reaction [Phenylephrine results in increased expression of ADORA2A protein] (PMID 19966059)
- 2-(4-(2-carboxyethyl)phenethylamino)-5'-N-ethylcarboxamidoadenosine promotes the reaction [Oxygen deficiency results in increased expression of ADORA2A mRNA] (PMID 27289578)
- 2-(4-(2-carboxyethyl)phenethylamino)-5'-N-ethylcarboxamidoadenosine promotes the reaction [Oxygen deficiency results in increased expression of ADORA2A protein] (PMID 27289578)
- 8-(3-chlorostyryl)caffeine inhibits the reaction [2-(4-(2-carboxyethyl)phenethylamino)-5'-N-ethylcarboxamidoadenosine inhibits the reaction [Phenylephrine results in increased expression of ADORA2A mRNA]] (PMID 19966059)
- 8-(3-chlorostyryl)caffeine inhibits the reaction [2-(4-(2-carboxyethyl)phenethylamino)-5'-N-ethylcarboxamidoadenosine inhibits the reaction [Phenylephrine results in increased expression of ADORA2A protein]] (PMID 19966059)
- PRKCZ protein affects the reaction [[2-(4-(2-carboxyethyl)phenethylamino)-5'-N-ethylcarboxamidoadenosine binds to and results in increased activity of ADORA2A protein] which results in decreased expression of VEGFA mRNA] (PMID 12590138)
- 2-(4-(2-carboxyethyl)phenethylamino)-5'-N-ethylcarboxamidoadenosine inhibits the reaction [Caffeine results in decreased expression of BDNF mRNA] (PMID 35917217)
- 2-(4-(2-carboxyethyl)phenethylamino)-5'-N-ethylcarboxamidoadenosine inhibits the reaction [Caffeine results in decreased expression of BDNF protein] (PMID 35917217)
- 2-(4-(2-carboxyethyl)phenethylamino)-5'-N-ethylcarboxamidoadenosine inhibits the reaction [Caffeine results in decreased expression of CREB1 mRNA] (PMID 35917217)
- 2-(4-(2-carboxyethyl)phenethylamino)-5'-N-ethylcarboxamidoadenosine inhibits the reaction [Phenylephrine results in increased expression of FOS mRNA] (PMID 15452191)
- 2-(4-(2-carboxyethyl)phenethylamino)-5'-N-ethylcarboxamidoadenosine inhibits the reaction [Phenylephrine results in increased expression of NPPA mRNA] (PMID 15452191, 19966059)
- Caffeine analog inhibits the reaction [2-(4-(2-carboxyethyl)phenethylamino)-5'-N-ethylcarboxamidoadenosine inhibits the reaction [Phenylephrine results in increased expression of NPPA mRNA]] (PMID 15452191)
- 2-(4-(2-carboxyethyl)phenethylamino)-5'-N-ethylcarboxamidoadenosine inhibits the reaction [Caffeine results in decreased expression of NTRK2 mRNA] (PMID 35917217)
- 2-(4-(2-carboxyethyl)phenethylamino)-5'-N-ethylcarboxamidoadenosine affects the localization of and results in increased activity of PRKCE protein (PMID 12590138)
- 2-(4-(2-carboxyethyl)phenethylamino)-5'-N-ethylcarboxamidoadenosine affects the localization of and results in increased activity of PRKCZ protein (PMID 12590138)
- PRKCZ protein affects the reaction [2-(4-(2-carboxyethyl)phenethylamino)-5'-N-ethylcarboxamidoadenosine results in decreased expression of VEGFA mRNA] (PMID 12590138)
- Atenolol inhibits the reaction [2-(4-(2-carboxyethyl)phenethylamino)-5'-N-ethylcarboxamidoadenosine results in increased expression of REN protein] (PMID 9300315)
- 2-(4-(2-carboxyethyl)phenethylamino)-5'-N-ethylcarboxamidoadenosine inhibits the reaction [Phenylephrine results in increased expression of RGS2 mRNA] (PMID 15452191)
- 2-(4-(2-carboxyethyl)phenethylamino)-5'-N-ethylcarboxamidoadenosine inhibits the reaction [Phenylephrine results in increased expression of SLC9A1 protein] (PMID 15452191)
- 8-(4-methoxyphenyl)-4-oxo-4,6,7,8-tetrahydroimidazo(2,1-c)(1,2,4)triazine-3-carbohydrazide inhibits the reaction [2-(4-(2-carboxyethyl)phenethylamino)-5'-N-ethylcarboxamidoadenosine binds to and results in increased activity of SMAD3 protein] (PMID 22063920)
- 2-(4-(2-carboxyethyl)phenethylamino)-5'-N-ethylcarboxamidoadenosine promotes the reaction [Oxygen deficiency results in increased expression of SOCS3 mRNA] (PMID 27289578)
- 2-(4-(2-carboxyethyl)phenethylamino)-5'-N-ethylcarboxamidoadenosine promotes the reaction [Oxygen deficiency results in increased expression of SOCS3 protein] (PMID 27289578)
- 2-(4-(2-carboxyethyl)phenethylamino)-5'-N-ethylcarboxamidoadenosine inhibits the reaction [cobaltous chloride results in increased expression of VEGFA mRNA] (PMID 12590138)

Effects on cell and tissue processes:
- 2-(4-(2-carboxyethyl)phenethylamino)-5'-N-ethylcarboxamidoadenosine results in decreased adult locomotory behavior (PMID 21752341)
- 2-(4-(2-carboxyethyl)phenethylamino)-5'-N-ethylcarboxamidoadenosine promotes the reaction [2-chloro-5-hydroxyphenylglycine inhibits the reaction [Quinpirole results in decreased gamma-aminobutyric acid biosynthetic process]], in Basal Ganglia (PMID 27127992)
- 6-methyl-2-(phenylethynyl)pyridine inhibits the reaction [2-(4-(2-carboxyethyl)phenethylamino)-5'-N-ethylcarboxamidoadenosine promotes the reaction [2-chloro-5-hydroxyphenylglycine inhibits the reaction [Quinpirole results in decreased gamma-aminobutyric acid biosynthetic process]]], in Basal Ganglia (PMID 27127992)
- ZM 241385 inhibits the reaction [2-(4-(2-carboxyethyl)phenethylamino)-5'-N-ethylcarboxamidoadenosine promotes the reaction [2-chloro-5-hydroxyphenylglycine inhibits the reaction [Quinpirole results in decreased gamma-aminobutyric acid biosynthetic process]]], in Basal Ganglia (PMID 27127992)
- 2-(4-(2-carboxyethyl)phenethylamino)-5'-N-ethylcarboxamidoadenosine promotes the reaction [2-chloro-5-hydroxyphenylglycine inhibits the reaction [Quinpirole results in decreased glutamate biosynthetic process]], in Basal Ganglia (PMID 27127992)
- 6-methyl-2-(phenylethynyl)pyridine inhibits the reaction [2-(4-(2-carboxyethyl)phenethylamino)-5'-N-ethylcarboxamidoadenosine promotes the reaction [2-chloro-5-hydroxyphenylglycine inhibits the reaction [Quinpirole results in decreased glutamate biosynthetic process]]], in Basal Ganglia (PMID 27127992)
- ZM 241385 inhibits the reaction [2-(4-(2-carboxyethyl)phenethylamino)-5'-N-ethylcarboxamidoadenosine promotes the reaction [2-chloro-5-hydroxyphenylglycine inhibits the reaction [Quinpirole results in decreased glutamate biosynthetic process]]], in Basal Ganglia (PMID 27127992)
- 2-(4-(2-carboxyethyl)phenethylamino)-5'-N-ethylcarboxamidoadenosine promotes the reaction [ADORA2A protein promotes the reaction [Potassium Chloride results in increased glutamate secretion, neurotransmission]], in Corpus Striatum, Synaptosomes (PMID 26526685)
- 2-(4-(2-carboxyethyl)phenethylamino)-5'-N-ethylcarboxamidoadenosine promotes the reaction [Potassium Chloride results in increased glutamate secretion, neurotransmission], in Corpus Striatum, Synaptosomes (PMID 26526685)
- [2-(4-(2-carboxyethyl)phenethylamino)-5'-N-ethylcarboxamidoadenosine co-treated with Carrageenan] affects prostaglandin biosynthetic process, in Plasma (PMID 27188793)
- nimesulide affects the reaction [[2-(4-(2-carboxyethyl)phenethylamino)-5'-N-ethylcarboxamidoadenosine co-treated with Carrageenan] affects prostaglandin biosynthetic process], in Plasma (PMID 27188793)
- 2-(4-(2-carboxyethyl)phenethylamino)-5'-N-ethylcarboxamidoadenosine results in decreased regulation of blood pressure, in Cardiovascular System (PMID 9300315)
- 2-(4-(2-carboxyethyl)phenethylamino)-5'-N-ethylcarboxamidoadenosine inhibits the reaction [Oxygen deficiency affects regulation of heart rate], in Heart Ventricles (PMID 27289578)
- 2-(4-(2-carboxyethyl)phenethylamino)-5'-N-ethylcarboxamidoadenosine results in increased regulation of heart rate, in Heart (PMID 9300315)
- Atenolol inhibits the reaction [2-(4-(2-carboxyethyl)phenethylamino)-5'-N-ethylcarboxamidoadenosine results in increased regulation of heart rate], in Heart (PMID 9300315)
- 2-(4-(2-carboxyethyl)phenethylamino)-5'-N-ethylcarboxamidoadenosine inhibits the reaction [Oxygen deficiency affects regulation of lung blood pressure], in Pulmonary Artery (PMID 27289578)
- 2-(4-(2-carboxyethyl)phenethylamino)-5'-N-ethylcarboxamidoadenosine inhibits the reaction [(3R)-((2,3-dihydro-5-methyl-3-((4-morpholinyl)methyl)pyrrolo-(1,2,3-de)-1,4-benzoxazin-6-yl)(1-naphthalenyl))methanone results in decreased synaptic signaling], in Brain (PMID 26526685)
- 2-(4-(2-carboxyethyl)phenethylamino)-5'-N-ethylcarboxamidoadenosine promotes the reaction [ADORA2A protein inhibits the reaction [(3R)-((2,3-dihydro-5-methyl-3-((4-morpholinyl)methyl)pyrrolo-(1,2,3-de)-1,4-benzoxazin-6-yl)(1-naphthalenyl))methanone results in decreased synaptic signaling]], in Brain (PMID 26526685)
